PAPSS2 (Homo sapiens): relations recorded in Recon X
These relations were computed from reaction records, so a cited paper may support only one of the underlying steps.

PAPSS2 catalyses a step that follows the step catalysed by AKR1C4 [PMID 1119805, 2383427, 11931637, 12716056]; PAPSS1 [PMID 2537056, 9576487, 9668121, 9714015, 9771708, 10679223 and 3 more]; SLC13A1 [PMID 9576487, 9668121, 9714015, 9771708, 10535998, 10679223 and 4 more]; SLC13A4 [PMID 9576487, 9668121, 9714015, 9771708, 10535998, 11161786 and 4 more]; SLC25A10 [PMID 4441366, 9576487, 9668121, 9714015, 9771708, 10585886 and 4 more]; SLC26A1 [PMID 7923357, 9576487, 9668121, 9714015, 9771708, 11931637 and 5 more]; SLC26A11 [PMID 9576487, 9668121, 9714015, 9771708, 11931637, 12626430 and 3 more]; SLC26A2 [PMID 7923357, 9576487, 9668121, 9714015, 9771708, 11931637 and 5 more]; SLC26A3 [PMID 11931637, 12716056, 12759755]; SLC26A7 [PMID 11931637, 12716056, 12759755]; SLC26A9 [PMID 11931637, 12716056, 12759755]; STS [PMID 1606923, 2668275, 2969800, 6957717, 9668121, 10049998 and 3 more]; SUOX [PMID 956383, 9668121, 11931637, 12716056, 14729666]; UROD [PMID 4424886, 4441366, 5099217, 8329439, 10585886, 11931637 and 2 more].
PAPSS2 catalyses a step that precedes the step catalysed by GAL3ST1 [PMID 1330860, 8830034, 9668121, 11931637, 12716056]; PAPSS1 [PMID 2537056, 9576487, 9668121, 9771708, 10679223, 11931637 and 1 more]; SLC35B2 [PMID 8619989, 9576487, 9668121, 9771708, 11931637, 12716056 and 2 more]; SULT1A2 [PMID 447677, 8697101, 9566739, 9576487, 9668121, 9771708 and 8 more]; SULT1E1 [PMID 1588921, 2268288, 6950087, 7678732, 7779757, 8126143 and 18 more]; SULT2A1 [PMID 1588921, 2268288, 6950087, 7589785, 7678732, 7779757 and 23 more]; SULT2B1 [PMID 2268288, 8185618, 9576487, 9668121, 9771708, 9799594 and 7 more]; SULT4A1 [PMID 8126143, 8697101, 8767510, 9463486, 9566739, 9576487 and 11 more].
PAPSS2 controls consumption of 5'-adenylyl sulfate(2-) [PMID 9576487, 9668121, 9714015, 9771708, 11931637, 12716056 and 1 more]; adenylyl selenate [PMID 2537056, 9668121, 10679223]; selenate [PMID 10679223]; sulfate [PMID 9576487, 9668121, 9714015, 9771708, 11931637, 12716056 and 1 more].
PAPSS2 controls production of 3'-phosphoadenylyl selenate [PMID 2537056, 9668121, 10679223]; 3'-phosphonato-5'-adenylyl sulfate(4-) [PMID 9576487, 9668121, 9771708, 11931637, 12716056]; 5'-adenylyl sulfate(2-) [PMID 9576487, 9668121, 9771708, 11931637, 12716056]; adenylyl selenate [PMID 2537056, 9668121, 10679223].